MNXR142629: R group artificial flux (C18:3, n-3)

Reaction: 8 (9Z,12Z,15Z)-octadecatrienoyl-CoA [side 1] + 16 FADH2 [side 2] + 8 NADPH [side 2] = 16 FAD [side 2] + 9 R group 2 Coenzyme A homo sapiens [side 1] + 8 NADP(+) [side 2]
Not balanced or not checked. Transport between compartments.
Compounds:
- (9Z,12Z,15Z)-octadecatrienoyl-CoA (MNXM1104785; chebi:74034), C39H60N7O17P3S, charge -4, SMILES CC/C=C\C/C=C\C/C=C\CCCCCCCC(=O)SCCNC(=O)CCNC(=O)[C@H](O)C(C)(C)COP(=O)([O-])OP(=O)([O-])OC[C@H]1O[C@@H](N2C=NC3=C2N=CN=C3N)[C@H](O)[C@@H]1OP(=O)([O-])[O-]
- FADH2 (MNXM1105762; chebi:58307), C27H33N9O15P2, charge -2, SMILES CC1=CC2=C(C=C1C)N(C[C@H](O)[C@H](O)[C@H](O)COP(=O)([O-])OP(=O)([O-])OC[C@H]1O[C@@H](N3C=NC4=C3N=CN=C4N)[C@H](O)[C@@H]1O)C1=C(N2)C(=O)NC(=O)N1
- NADPH (MNXM738702; chebi:57783), C21H26N7O17P3, charge -4, SMILES NC(=O)C1=CN([C@@H]2O[C@H](COP(=O)([O-])OP(=O)([O-])OC[C@H]3O[C@@H](N4C=NC5=C4N=CN=C5N)[C@H](OP(=O)([O-])[O-])[C@@H]3O)[C@@H](O)[C@H]2O)C=CC1
- FAD (MNXM1364149; chebi:57692), C27H33N9O15P2, charge 0, SMILES CC1=CC2=C(C=C1C)N(C[C@H](O)[C@H](O)[C@H](O)COP(=O)(O)OP(=O)(O)OC[C@H]1O[C@@H](N3C=NC4=C3N=CN=C4N)[C@H](O)[C@@H]1O)C1=NC(=O)NC(=O)C1=N2
- R group 2 Coenzyme A homo sapiens (MNXM2278; biggM:R2coa_hs), C22H31N7O17P3S*, charge -4, SMILES [*]C(=O)SCCNC(=O)CCNC(=O)[C@H](O)C(C)(C)COP(=O)([O-])OP(=O)([O-])OC[C@H]1O[C@@H](N2C=NC3=C2N=CN=C3N)[C@H](O)[C@@H]1OP(=O)([O-])[O-]
- NADP(+) (MNXM5; chebi:58349), C21H25N7O17P3, charge -3, SMILES NC(=O)C1=CC=C[N+]([C@@H]2O[C@H](COP(=O)([O-])OP(=O)([O-])OC[C@H]3O[C@@H](N4C=NC5=C4N=CN=C5N)[C@H](OP(=O)([O-])[O-])[C@@H]3O)[C@@H](O)[C@H]2O)=C1

The same reaction in each source database:
- BiGG ARTFR202 (R group artificial flux (C18:3, n-3)): 2 Flavin adenine dinucleotide oxidized [mitochondrion] + Nicotinamide adenine dinucleotide phosphate [mitochondrion] + 1.125 R group 2 Coenzyme A homo sapiens [cytosol] = 2 Flavin adenine dinucleotide reduced [mitochondrion] + H+ [mitochondrion] + Nicotinamide adenine dinucleotide phosphate - reduced [mitochondrion] + Alpha-Linolenoyl-CoA [cytosol]
